Growth Control by Committee – Intercellular Junctions, Cell Polarity, and the Cytoskeleton Regulate Hippo Signaling
Growth Control by Committee – Intercellular Junctions, Cell Polarity, and the Cytoskeleton Regulate Hippo Signaling. Julian C. Boggiano, et al. Dev Cell. ;22(4):695-702. PMC3376383, F2

In Drosophila, the FERM domain protein Expanded has been shown to physically interact with Yorkie at the cell membrane and prevent its translocation to the nucleus. The adhesion molecule Echinoid co-immunoprecipitates with several Hippo pathway components in S2 cells including Yorkie and promotes pathway activation. Fat and Crumbs are both large transmembrane proteins that localize to the subapical membrane and adherens junctions, respectively, and regulate the subcellular localization of Expanded. In addition, Fat is believed to regulate the Hippo/Salvador/Warts (HSW) kinase cascade independently of Expanded. In mammals, the adherens junction (AJ) protein α-catenin inhibits Yap activity by recruiting it to the cell membrane. In a similar fashion, the TJ protein AMOT and the subapical Crumbs complex (Crb3, Pals1 and PatJ) were recently shown to sequester Yap/Taz to the TJ, thereby inhibiting its oncogenic activity. For clarity, interactions with the HSW cascade have been omitted from the mammalian cell.

Automatic matches of the figure's words to Drosophila melanogaster gene names (unchecked): Patj, tj, Taz
Automatic matches of the figure's words to Homo sapiens gene names (unchecked): CRB3, PALS1, PATJ, AMOT
Automatic matches of the figure's words to Mus musculus gene names (unchecked): Crb3, Pals1, Patj, Par3, Amot
